Kinetic measurements of one enzymatic reaction
Escherichia coli: tRNA sulfurtransferase (EC 2.8.1.4), thiI (P77718). Source: Direct evidence that ThiI is an ATP pyrophosphatase for the adenylation of uridine in 4-thiouridine biosynthesis (PMID 18604845).
  forward direction; rate law Michaelis-Menten; recombinant; pH 7.5, 22 °C; kcat 0.145 s^-1, concentration(tRNA) 2.5e-06 M, kcat/Km(ATP) 604 M^-1 s^-1, Vmax 3.167e-08 ± 1.667e-09 mol s^-1 g^-1, concentration(unknown compound) 4.4e-06 M, Km(ATP) 0.00024 ± 5e-05 M

Reaction: ATP + tRNA <-> Diphosphate + adenylated tRNA (U8) (SABIO-RK)